Organisms with evidence: Nicotiana benthamiana, Solanum lycopersicum, Solanum tuberosum
Source: PlantCyc 17.0

Steps (part 2 of 2):
7. 4α-methyl-cholesta-8,14-dienol + NADPH + H+ => 4α-methyl-5α-cholesta-8-en-3-ol + NADP+ (EC 1.3.1.70)
   enzyme: 4α-methyl-cholesta-8,14-dienol reductase [Solanum lycopersicum], encoded by C14-R (100750253); evidence: PMID 25217510, 28005066. Note: Using an combined approach of transcript co-expression of the first committed cholesterogenesis enzyme in tomato, i.e. the sterol side chain reductase 2 encoded by SSR2 as probe and proteomics data obtained from tomato fruit, skin and flesh tissue corroborating the transcriptome data, resulted in the identification of gene candidates involved in both cholesterol biosynthesis (plants) and phytosterol biosynthesis (plants). Tomato plants VIGS silenced for the sterol C-14 reductase (C14-R) significantly accumulated 4α-methyl-cholesta-8,14-dienol, the substrate for the sterol C-14 reductase catalyzed reaction forming 4α-methyl-5α-cholesta-8-en-3-ol. Hence, in the cholesterogenesis pathway, the C14-R encoded protein acted as 4α-methyl-cholesta-8,14-dienol reductase. The participation of the sterol C-14 reductase (C14-R) in phytosterol biosynthesis (plants) is well known, where it may catalyze the reduction of 4α-methyl-5α-ergosta-8,14,24(28)-trien-3β-ol to 4α-methyl-5α-ergosta-8,24-dien-3β-ol.
8. 4α-methyl-5α-cholesta-8-en-3-ol <=> 4α-methyl-5α-cholest-7-en-3β-ol (EC 5.3.3.5)
   enzyme: 4α-methyl-5α-cholesta-8-en-3-ol isomerase [Solanum lycopersicum], encoded by 8,7 SI (101259646); located in endoplasmic reticulum membrane; evidence: PMID 25217510, 28005066. Note: Using an combined approach of transcript co-expression of the first committed cholesterogenesis enzyme in tomato, i.e. the sterol side chain reductase 2 encoded by SSR2 as probe and proteomics data obtained from tomato fruit, skin and flesh tissue corroborating the transcriptome data, resulted in the identification of gene candidates involved in both cholesterol biosynthesis (plants) and phytosterol biosynthesis (plants). One of the candidates identified in tomato was 8,7 SI, a probable sterol 8,7 isomerase. The molecular function of the 8,7 SI encoding protein was shown in a mutant yeast incapable of accumulating ergosterol, the most abundant sterol in fungi, due to the deficiency of the sterol 8,7 isomerase encoded by ERG2 in Saccharomyces cerevisiae. The expression of the tomato 8,7 SI in the mutated yeast complemented the ergosterol deficiency showing the ability to carry out the sterol 8,7 isomerase function in yeast, and also for the analogous reactions in both cholesterol biosynthesis (plants) and phytosterol biosynthesis (plants) on 4α-methyl-5α-cholesta-8-en-3-ol and 4α-methyl-5α-ergosta-8,24-dien-3β-ol, respectively.
9. 4α-methyl-5α-cholest-7-en-3β-ol + a ferrocytochrome b5 + dioxygen + H+ => 4α-carboxy-5α-cholest-7-en-3β-ol + a ferricytochrome b5 + H2O (EC 1.14.18)
   enzyme: 4α-methyl 5α-cholest-7-3n-3β-ol-methyl-monooxygenase [Solanum lycopersicum], encoded by SMO4 (101258266); located in endoplasmic reticulum membrane; evidence: PMID 25217510, 28005066, 21902244. Note: Using an combined approach of transcript co-expression of the first committed cholesterogenesis enzyme in tomato, i.e. the sterol side chain reductase 2 encoded by SSR2 as probe and proteomics data obtained from tomato fruit, skin and flesh tissue corroborating the transcriptome data, resulted in the identification of gene candidates involved in both cholesterol biosynthesis (plants) and phytosterol biosynthesis (plants). Following the synthesis of cycloartanol, the next steps are catalyzed by an C4-demethylation enzyme complex consisting of a sterol methyl oxidase (SMO), a 3β-hydroxysteroid/C4-decarboxylase 2 (3βHSD2), and a sterol side chain reductase (SDR). Employing virus induced silencing (VIGS) on the sterol methyl oxidase encoded by SMO4 significantly reduced the content of α-tomatine, accompanied by a decrease of cholesterol and cycloartanol in the cholesterol biosynthesis (plants), and some sterol intermediates of the phytosterol biosynthesis (plants). This result indicates the involvement of the SMO4 encoded protein in cholesterogenesis acting as 4α-methyl 5α-cholest-7-3n-3β-ol-methyl-monooxygenase, which forms the 4α-carboxyl derivative 4α-carboxy-5α-cholest-7-en-3β-ol. Although four SMO's exist in Solanum lycopersicum, i.e. SMO1, 2, 3 and 4, they all differ in amino acid sequence and are grouped phylogenetically in different clades.
   enzyme: 4α-methyl 5α-cholest-7-3n-3β-ol-methyl-monooxygenase [Nicotiana benthamiana], encoded by SMO4; evidence: PMID 25217510, 28005066. Note: Using an combined approach of transcript co-expression of the first committed cholesterogenesis enzyme in tomato, i.e. the sterol side chain reductase 2 encoded by SSR2 as probe and proteomics data obtained from tomato fruit, skin and flesh tissue corroborating the transcriptome data, resulted in the identification of gene candidates involved in both cholesterol biosynthesis (plants) and phytosterol biosynthesis (plants). Those tomato gene candidates were used in turn to identify the corresponding gene set in Nicotiana benthamiana. Silencing the sterol methyl oxidase encoded by SMO4 in Nicotiana benthamiana by virus induced silencing (VIGS) significantly reduced the content of cholesterol, but did not affect the amount of other phytosterols found as intermediates in phytosterol biosynthesis (plants). This result indicates the involvement of the SMO3 encoded protein in cholesterogenesis and by comparison to the tomato SMO4 probably acts as 4α-methyl 5α-cholest-7-3n-3β-ol-methyl-monooxygenase, which forms the 4α-carboxyl derivative 4α-carboxy-5α-cholest-7-en-3β-ol.. Although four SMO's have been identified in Nicotiana benthamiana, i.e. SMO1 to 4, they differ in amino acid sequence and are grouped phylogenetically in different clades.
10. 4α-carboxy-5α-cholest-7-en-3β-ol + NAD+ => lathosterone + NADH + CO2 (EC 1.1.1.418)
   enzyme: 4α-carboxy-5α-cholest-7-en-3β-ol 3-dehydrogenase [Solanum lycopersicum], encoded by 3βHSD-2 (101256443); located in endoplasmic reticulum membrane; evidence: PMID 25217510, 28005066, 21902244. Note: Using an combined approach of transcript co-expression of the first committed cholesterogenesis enzyme in tomato, i.e. the sterol side chain reductase 2 encoded by SSR2 as probe and proteomics data obtained from tomato fruit, skin and flesh tissue corroborating the transcriptome data, resulted in the identification of gene candidates involved in both cholesterol biosynthesis (plants) and phytosterol biosynthesis (plants). Following the formation of 4α,14α-dimethyl-cholesta-8-enol as the first product of the C4-demethylation enzyme complex the following step is carried out by a 3β-hydroxysteroid/C4-decarboxylase 2 (3βHSD2). Employing virus induced silencing (VIGS) on the 3β-hydroxysteroid/C4-decarboxylase 2 encoded by 3βHSD2 showed a significantly reduction of cholesterol and one of the prevalent steroidal glycoalkaloids in ripe tomato fruits, i.e. esculeoside B, but also some sterol intermediates of the phytosterol biosynthesis (plants). This result indicates the involvement of the 3βHSD2 encoded protein in cholesterogenesis acting as (3β,9β)-4α-demethyl-4α-carboxy-9,19-cyclolanost-3-ol 3-dehydrogenase and 4α-carboxy-5α-cholest-7-en-3β-ol 3-dehydrogenase, forming 31-norcycloartanone and lathosterone, respectively. Because of the diminished formation of phytosterol biosynthetic intermediates in 3βHSD2 silenced tomato plants such as sitosterol, isofucosterol, and avenasterol it appears that the 3βHSD2 encoded protein may also act in the phytosterol biosynthesis (plants). Taking this under consideration the 3βHSD2 encoded protein in coordination with a different tomato sterol methyl oxidase (SMO1) may also catalyze the conversion of 4α-carboxy-4β,14α-dimethyl-9β,19-cyclo-5α-ergost-24(24^1)-en-3β-ol to cycloeucalenone and with SMO2 the catalysis of episterone from 4α-carboxy-ergosta-7,24(24^1)-dien-3β-ol and avenastenone from 4α-carboxy-stigmasta-7,24(24^1)-dien-3β-ol, respectively. The tomato genome contains two 3β-hydroxysteroid/C4-decarboxylases encoded by 3βHSD1 and 2 which are grouped in different clades of the phylogenetic tree. Metabolic profiling of 3βHSD silenced plants indicate, that the two proteins overlap steroidal pathways, but act primarily either in cholesterol biosynthesis (plants) (3βHSD2) or phytosterol biosynthesis (plants) (3βHSD1).
   enzyme: 4α-carboxy-5α-cholest-7-en-3β-ol 3-dehydrogenase [Nicotiana benthamiana], encoded by 3βHSD; evidence: PMID 25217510, 28005066, 21902244, 16835224. Note: Using an combined approach of transcript co-expression of the first committed cholesterogenesis enzyme in tomato, i.e. the sterol side chain reductase 2 encoded by SSR2 as probe and proteomics data obtained from tomato fruit, skin and flesh tissue corroborating the transcriptome data, resulted in the identification of gene candidates involved in both cholesterol biosynthesis (plants) and phytosterol biosynthesis (plants). Those tomato gene candidates were used in turn to identify the corresponding homologous gene set in Nicotiana benthamiana.. Following the formation of the first product of the C4-demethylation enzyme complex the following step is carried out by a 3β-hydroxysteroid/C4-decarboxylase (3βHSD). Employing virus induced silencing (VIGS) on the Nicotiana benthamiana 3β-hydroxysteroid/C4-decarboxylase 2 encoded by 3βHSD2 showed a significantly reduction of cholesterol, but also some sterol intermediates of the phytosterol biosynthesis (plants). This result indicates the involvement of the 3βHSD encoded protein in cholesterogenesis acting as (3β,9β)-4α-demethyl-4α-carboxy-9,19-cyclolanost-3-ol 3-dehydrogenase and 4α-carboxy-5α-cholest-7-en-3β-ol 3-dehydrogenase, forming 31-norcycloartanone and lathosterone, respectively. Because of the diminished formation of phytosterol biosynthetic intermediates in 3βHSD silenced Nicotiana benthamiana plants such as campesterol, sitosterol, isofucosterol, and avenasterol it appears that the 3βHSD2 encoded protein may also act in the phytosterol biosynthesis (plants). Previous studies with VIGS silencing the 3βHSD gene in Nicotiana benthamiana had shown an accumulation of 4α-carboxy-4β,14α-dimethyl-9β,19-cyclo-5α-ergost-24(24^1)-en-3β-ol, one of the major substrates for the 3βHSD encoded protein in the phytosterol biosynthetic branch. Taking this under consideration the 3βHSD encoded protein in coordination with a different Nicotiana benthamiana sterol methyl oxidase (SMO1) may also catalyze the conversion of 4α-carboxy-4β,14α-dimethyl-9β,19-cyclo-5α-ergost-24(24^1)-en-3β-ol to cycloeucalenone and with SMO2 the catalysis of episterone from 4α-carboxy-ergosta-7,24(24^1)-dien-3β-ol and avenastenone from 4α-carboxy-stigmasta-7,24(24^1)-dien-3β-ol, respectively. Metabolic profiling of 3βHSD silenced plants indicate, that the Nicotiana benthamiana 3βHSD encoded protein overlaps steroidal pathways, and may act in both cholesterol biosynthesis (plants) and phytosterol biosynthesis (plants).
11. lathosterone + NADPH + H+ => lathosterol + NADP+ (EC 1.1.1.270)
   enzyme: lathosterone reductase [Solanum lycopersicum], encoded by SDR; evidence: PMID 25217510, 28005066, 21902244. Note: Using an combined approach of transcript co-expression of the first committed cholesterogenesis enzyme in tomato, i.e. the sterol side chain reductase 2 encoded by SSR2 as probe and proteomics data obtained from tomato fruit, skin and flesh tissue corroborating the transcriptome data, resulted in the identification of gene candidates involved in both cholesterol biosynthesis (plants) and phytosterol biosynthesis (plants). Following the formation of 31-norcycloartanone as the second product of the C4-demethylation enzyme complex the following step is carried out by a 3-oxosteroid reductase/ (SDR). Employing virus induced silencing (VIGS) on the 3-oxosteroid reductase encoded by SDR showed reduced levels of α-tomatine in both leaf and fruit tissues, and a decline in esculeoside B and cholesterol production in ripe fruits and leaves, respectively. However, SDR silencing also reduced some sterol intermediates of the phytosterol biosynthesis (plants) such as campesterol, stigmasterol, sitosterol, and isofucosterol, indicating the involvement of the SDR encoded protein also in the phytosterol biosynthesis (plants) when in a C4-demethylation complex with different sterol methyl oxidases (SMO's). Consequently the SDR encoded protein acts as a 3-oxosteroid reductase in cholesterogenesis by converting 31-norcycloartanone to 31-norcycloartanol (31-norcycloartenone reductase), and lathosterone to lathosterol (lathosterone reductase). In addition, in the biosynthetic pathway of phytosterols, the 3-oxosteroid reductase also catalyzes the conversion of cycloeucalenone to cycloeucalenol (cycloeucalenone reductase), episterone to episterol (episterone reductase) and avenastenone to avenasterol (avenastenone reductase).
12. lathosterol + 2 ferrocytochrome b5 + dioxygen + 2 H+ => 7-dehydrocholesterol + 2 ferricytochrome b5 + 2 H2O (EC 1.14.19.20)
   enzyme: lathosterol 5(6)-desaturase [Solanum lycopersicum], encoded by C5-SD2 (101264777); located in endoplasmic reticulum membrane; evidence: PMID 25217510, 28005066, 26876023. Note: Using an combined approach of transcript co-expression of the first committed cholesterogenesis enzyme in tomato, i.e. the sterol side chain reductase 2 encoded by SSR2 as probe and proteomics data obtained from tomato fruit, skin and flesh tissue corroborating the transcriptome data, resulted in the identification of gene candidates involved in both cholesterol biosynthesis (plants) and phytosterol biosynthesis (plants). Analysis of the tomato genome revealed two candidates for sterol C-5(6) desaturases, i.e. C5-SD1 and C5-SD2 with a high amino acid similarity of 88% to each other. The gene GAME9 has been shown to interact with cholesterol biosynthetic genes and, through knock-down experiments of GAME9, was shown to directly target the tomato C5-SD2 gene via the corresponding C5-SD2 gene promoter, indicating the involvement of the C5-SD2 encoded protein in cholesterol biosynthesis (plants). VIGS silenced C5-SD2 tomato plants showed an increased accumulation of cycloartenol but an relatively undisturbed level of sterols in the phytosterol biosynthesis (plants). Recombinant C5-SD2 expressed in cells of the fall armyworm (Spodoptera frugiperda) efficiently produced 7-dehydrocholesterol in a NADH-dependent reaction from lathosterol. In addition, the transformation of a yeast mutant deficient in ERG3, the C5-desaturase in the ergosterol biosynthetic pathway, with tomato C5-SD2 complemented the pathway and restored ergosterol production. The results show that the C5-SD2 encoded protein acted as lathosterol 5(6)-desaturase in cholesterol biosynthesis (plants) and catalyzed the desaturation of lathosterol in this pathway.
13. 7-dehydrocholesterol + NADPH + H+ => cholesterol + NADP+ (EC 1.3.1.21)
   enzyme: 7-dehydrocholesterol reductase [Nicotiana benthamiana], encoded by 7-DR2; evidence: PMID 25217510, 28005066. Note: Using an combined approach of transcript co-expression of the first committed cholesterogenesis enzyme in tomato, i.e. the sterol side chain reductase 2 encoded by SSR2 as probe and proteomics data obtained from tomato fruit, skin and flesh tissue corroborating the transcriptome data, resulted in the identification of gene candidates involved in both cholesterol biosynthesis (plants) and phytosterol biosynthesis (plants). Using the gene candidates for sterol biosynthetic pathways from Solanum lycopersicum allowed the identification of the homologous set of genes in Nicotiana benthamiana. The silencing of 7-DR2 using VIGS resulted in a diminished level of cholesterol in transgenic Nicotiana benthamiana plants. At the same time a diminished levels of sterols in the phytosterol biosynthesis (plants) was observed, such as campesterol, stigmasterol, and sitosterol. That may indicate that the Nicotiana benthamiana C5-SD2 encoded protein could also operate in phytosterol biosynthesis (plants). This, however, remains to be demonstrated.
   enzyme: 7-dehydrocholesterol reductase [Solanum lycopersicum], encoded by 7-DR2 (101256596); located in endoplasmic reticulum membrane; evidence: PMID 25217510, 28005066. Note: Using an combined approach of transcript co-expression of the first committed cholesterogenesis enzyme in tomato, i.e. the sterol side chain reductase 2 encoded by SSR2 as probe and proteomics data obtained from tomato fruit, skin and flesh tissue corroborating the transcriptome data, resulted in the identification of gene candidates involved in both cholesterol biosynthesis (plants) and phytosterol biosynthesis (plants). Analysis of the tomato genome revealed two candidates for Δ5,7-sterol-Δ7 reductases, i.e. 7-DR1 and 7-DR2 with a high amino acid similarity of 83% to each other. The transformation of a yeast double mutant deficient in ERG5 and ERG6 and supplemented with the tomato cholesterol-specific sterol side chain reductase 2 (SSR2) and tomato 7-DR2, complemented the pathway, led to the accumulation of cholesterol and demonstrated the Δ5,7-sterol-Δ7 reductase activity of 7-DR2. Recombinant 7-DR2 expressed in cells of the fall armyworm (Spodoptera frugiperda) efficiently used the cholesterol intermediate 7-dehydrocholesterol as substrate to produce the final product cholesterol in a NADPH-dependent reaction. The silencing of 7-DR2 using VIGS resulted in a drastic decrease of α-tomatine and esculeoside B along with a diminished level of cholesterol in transformed tomato plants. At the same time cycloartenol increased, indicating an interrupted flow towards cholesterol biosynthesis (plants). These results strongly suggest the molecular function of the tomato 7-DR2 encoded protein as Δ5,7-sterol-Δ7 reductase in the cholesterol biosynthesis (plants) acting on 7-dehydrocholesterol.

Genes (12): SSR2, SMO3, 3βHSD-2, 3βHSD, SDR, CPI, CYP51, C14-R, 8,7 SI, SMO4, C5-SD2, 7-DR2

Pathway name: cholesterol biosynthesis (plants, early side-chain reductase) (part 2 of 2)
